EC 6.3.2.35: D-alanine-D-serine ligase (BRENDA)
Reaction: D-alanine + D-serine + ATP = D-alanyl-D-serine + ADP + phosphate
Class: Ligases > Forming carbon-nitrogen bonds > Acid—amino-acid ligases (peptide synthases)
Synonyms: D-alanine:D-serine ligase, VanC2, vanC2/3, VanE, VanG, vanGCar, VanL
BRENDA pathways: peptidoglycan biosynthesis
KEGG pathways: Peptidoglycan biosynthesis
MetaCyc pathways: UDP-N-acetylmuramoyl-pentapeptide biosynthesis I (meso-diaminopimelate containing); UDP-N-acetylmuramoyl-pentapeptide biosynthesis II (lysine-containing); UDP-N-acetylmuramoyl-pentapeptide biosynthesis III (meso-diaminopimelate containing); vancomycin resistance II

Protein:
- Enterococcus faecalis, Enterococcus faecalis BM4518, Enterococcus faecalis BM4405, Enterococcus casseliflavus, Enterococcus faecium [Weber 2009, Fines 1999, Park 1997, Nishiyama 2015]
- isolated from a blood culture; Enterococcus faecium, Enterococcus faecium UCN71 [Lebreton 2011]
- A0A023J5U9 (locus contains genes encoding a carboxypeptidase, a D-alanine:D-serine ligase, a serine transporter and a serine racemase); Clostridium argentinense, Clostridium argentinense NCIB 10714 [Berthet 2015]
- vanE (Q9S4K1) (stain BM4405); Enterococcus faecalis, Enterococcus faecalis BM4405 [Abadia Patino 2002]

Natural substrates and products:
- D-alanine + D-serine + ATP -> D-alanyl-D-serine + ADP + phosphate; Enterococcus faecium, Enterococcus faecium UCN71 [Lebreton 2011]

Substrates and products:
- amino acid preference in decreasing order: D-Ser, D-Asn, D-Thr, D-Gln, D-homoserine, D-aminobutanoate, D-allo-Thr; Enterococcus casseliflavus [Park 1997]
- D-alanine + D-2-aminobutanoate + ATP -> D-alanyl-D-2-aminobutanoate + ADP + phosphate; Enterococcus casseliflavus [Park 1997]
- D-alanine + D-alanine + ATP -> D-alanyl-D-alanine + ADP + phosphate (formation of D-alanyl-D-serine is 400fold prefered over formation of D-alanyl-D-alanine); Enterococcus casseliflavus [Park 1997]
- D-alanine + D-allo-threonine + ATP -> D-alanyl-D-allo-threonine + ADP + phosphate; Enterococcus casseliflavus [Park 1997]
- D-alanine + D-asparagine + ATP -> D-alanyl-D-asparagine + ADP + phosphate; Enterococcus casseliflavus [Park 1997]
- D-alanine + D-glutamine + ATP -> D-alanyl-D-glutamine + ADP + phosphate; Enterococcus casseliflavus [Park 1997]
- D-alanine + D-homoserine + ATP -> D-alanyl-D-homoserine + ADP + phosphate; Enterococcus casseliflavus [Park 1997]
- D-alanine + D-serine + ATP -> D-alanyl-D-serine + ADP + phosphate; Enterococcus faecalis, Enterococcus faecalis BM4518 [Weber 2009]
- D-alanine + D-serine + ATP -> D-alanyl-D-serine + ADP + phosphate (formation of D-alanyl-D-serine is 400fold prefered over formation of D-alanyl-D-alanine); Enterococcus casseliflavus [Park 1997]
- D-alanine + D-threonine + ATP -> D-alanyl-D-threonine + ADP + phosphate; Enterococcus casseliflavus [Park 1997]

Cofactors:
- ATP; Enterococcus faecium [Lebreton 2011]

Metals and ions:
- Mg2+ (required); Enterococcus faecium [Lebreton 2011]

KM:
- 1.8 mM for D-serine (pH 7.5); Enterococcus casseliflavus [Park 1997]
- 1.9 mM for ATP (pH 7.5); Enterococcus casseliflavus [Park 1997]
- 7.2 mM for D-asparagine (pH 7.5); Enterococcus casseliflavus [Park 1997]

kcat:
- 8.17 s-1 for D-serine (pH 7.5); Enterococcus casseliflavus [Park 1997]
- 8.87 s-1 for D-asparagine (pH 7.5); Enterococcus casseliflavus [Park 1997]

kcat/KM:
- 1.23 mM-1 s-1 for D-asparagine (pH 7.5); Enterococcus casseliflavus [Park 1997]
- 4.5 mM-1 s-1 for D-serine (pH 7.5); Enterococcus casseliflavus [Park 1997]

Specific activity:
- 8.2 µmol/min/mg; Enterococcus faecalis [Weber 2009]

Function:
- physiological function (despite the presence of genes vanGCar, Clostridium argentinense NCIB 10714 is susceptible to vancomycin and to teicoplanin. vanGCar is not expressed without or with induction by a subinhibitory concentration of vancomycin); Clostridium argentinense [Berthet 2015]
- physiological function (strain BM4405 synthesizes peptidoglycan precursors that terminate in D-serine residues); Enterococcus faecalis [Fines 1999]
- physiological function (the enzyme VanL belongs to the vancomycin resistance ligases); Enterococcus faecium [Lebreton 2011]
- physiological function (the vanE operon comprises five genes, with three of them, VanE, VanXYE, and VanTE being sufficient to confer vancomycin resistance whereas the last two encode a two-component system postulated to regulate expression of the operon); Enterococcus faecalis [Abadia Patino 2002]

Expression:
- the vanE operon comprises five genes, with three of them, VanE, VanXYE, and VanTE being sufficient to confer vancomycin resistance whereas the last two encode a two-component system postulated to regulate expression of the operon; Enterococcus faecalis [Abadia Patino 2002]

Localisation:
- cytoplasm; Enterococcus faecalis [Fines 1999]

Subunits:
- x * 39947, MALDI-TOF, x * 39932, calculated for His-tagged protein; Enterococcus faecalis [Weber 2009]

Molecular weight:
- 39932 Da (x * 39947, MALDI-TOF, x * 39932, calculated for His-tagged protein); Enterococcus faecalis [Weber 2009]
- 39947 Da (x * 39947, MALDI-TOF, x * 39932, calculated for His-tagged protein); Enterococcus faecalis [Weber 2009]

pH optimum:
- 8-9.5 (broad); Enterococcus casseliflavus [Park 1997]

Crystal structure:
- to 2.35 A resolution, P3121 or P3221, with unit-cell parameters a and b 116.1, c 177.2 A; Enterococcus faecalis [Weber 2009]

Cloning:
- expression in Escherichia coli; Enterococcus faecalis, Enterococcus casseliflavus [Weber 2009, Park 1997]
- vanL, chromosomal localization, belongs to the vanN operon, genetic organization, DNA and amino acid sequence determination and analysis, sequence comparisons with VanN-type proteins, phylogenetic analysis; Enterococcus faecium [Lebreton 2011]

Purification:
- recombinant protein; Enterococcus faecalis, Enterococcus casseliflavus [Weber 2009, Park 1997]

Application:
- medicine (emergence of vancomycin resistance in Clostridium argentinense due to decryptification of the vanGCar gene cluster could occur); Clostridium argentinense [Berthet 2015]
- medicine (the distribution of Enterococcus faecium and Enterococcus faecalis containing vanC2/3 is observed in sewage and urban river water samples); Enterococcus faecalis, Enterococcus faecium [Nishiyama 2015]

Names used:
- D-alanine:D-serine ligase; Enterococcus faecium [Lebreton 2011]
- VanC2; Enterococcus casseliflavus [Park 1997]
- vanC2/3; Enterococcus faecalis, Enterococcus faecium [Nishiyama 2015]
- VanE; Enterococcus faecalis [Abadia Patino 2002]
- VanG; Enterococcus faecalis [Fines 1999]
- vanGCar; Clostridium argentinense [Berthet 2015]
- VanL; Enterococcus faecium [Lebreton 2011]

References:
[Weber 2009] Weber, P.; Meziane-Cherif, D.; Haouz, A.; Saul, F.A.; Courvalin, P. Crystallization and preliminary X-ray analysis of a D-Ala:D-Ser ligase associated with VanG-type vancomycin resistance (2009), Acta Crystallogr. Sect. F, 65, 1024-1026.
[Fines 1999] Fines, M.; Perichon, B.; Reynolds, P.; Sahm, D.F.; Courvalin, P. VanE, a new type of acquired glycopeptide resistance in Enterococcus faecalis BM4405 (1999), Antimicrob. Agents Chemother., 43, 2161-2164.
[Abadia Patino 2002] Abadia Patino, L.; Courvalin, P.; Perichon, B. vanE gene cluster of vancomycin-resistant Enterococcus faecalis BM4405 (2002), J. Bacteriol., 184, 6457-6464.
[Park 1997] Park, I.S.; Lin, C.H.; Walsh, C.T. Bacterial resistance to vancomycin: overproduction, purification, and characterization of VanC2 from Enterococcus casseliflavus as a D-Ala-D-Ser ligase (1997), Proc. Natl. Acad. Sci. USA, 94, 10040-10044.
[Lebreton 2011] Lebreton, F.; Depardieu, F.; Bourdon, N.; Fines-Guyon, M.; Berger, P.; Camiade, S.; Leclercq, R.; Courvalin, P.; Cattoir, V. D-Ala-d-Ser VanN-type transferable vancomycin resistance in Enterococcus faecium (2011), Antimicrob. Agents Chemother., 55, 4606-4612.
[Berthet 2015] Berthet, N.; Perichon, B.; Mazuet, C.; Chapeton-Montes, D.; Bouchier, C.; Bouvet, P.; Legeay, C.; Popoff, M.R.; Courvalin, P. A vanG-type locus in Clostridium argentinense (2015), J. Antimicrob. Chemother., 70, 1942-1945 .
[Nishiyama 2015] Nishiyama, M.; Iguchi, A.; Suzuki, Y. Identification of Enterococcus faecium and Enterococcus faecalis as vanC-type Vancomycin-resistant Enterococci (VRE) from sewage and river water in the provincial city of Miyazaki, Japan (2015), J. Environ. Sci. Health A, 50, 16-25 .